Text mining of the figure suggests these Homo sapiens genes: NDUFAB1

Caption: . Proposed Biosynthetic Pathway of 1–3 through the PKS Chains A and B.
Paper: Atypical Spirotetronate Polyketides Identified in the Underexplored Genus Streptacidiphilus. Somayah S. Elsayed, et al. J Org Chem. 2020 Aug 21;85(16):10648-10657. PMC7497648, Scheme 2
Pathway figure: Atypical Spirotetronate Polyketides Identified in the Underexplored Genus Streptacidiphilus
